# Sufotidine (USAN/INN)
KEGG drug D05939

Properties:
- Formula: C20H31N5O3S
- Exact mass: 421.2148
- Mol weight: 421.5568

Efficacy:
- Antagonist [to histamine H2 receptors]

Targets:
- H2-receptor antagonist

Pathways of the targets:
- Calcium signaling pathway (hsa04020)
- Neuroactive ligand-receptor interaction (hsa04080)
- Gastric acid secretion (hsa04971)

Interactions:
- Drug interaction

Classification:
- Target-based classification of drugs > G Protein-coupled receptors > Rhodopsin family > Histamine > H2-receptor > Sufotidine

Cross-references:
- CAS:
- 80343-63-1
- PubChem:
- LigandBox:
